Pathway figure: Proposed regulatory pathway involving in anticancer activity of norcycloartocarpin in human lung cancer cells
Paper: Norcycloartocarpin targets Akt and suppresses Akt-dependent survival and epithelial-mesenchymal transition in lung cancer cells. Nongyao Nonpanya, et al. PLoS One. 2021;16(8):e0254929. PMC8360371, F7
Text mining of the figure suggests these Mus musculus genes: oh, Bax, Cdh2, Arp

Caption: The mechanism of norcycloartocarpin in suppression of the migration and EMT signals in lung cancer cells. Norcycloartocarpin triggers apoptosis via Akt-modulating p53 activation following with down-regulation of Bcl-2 and increase of Bax. Moreover, the suppression on p-Akt/Akt survival signal mediated by norcycloartocarpin resulted in the restraint of survival ability and colony formation in human lung cancer cells.
